mt-Rnr1 (MGI:MGI:102493)
GO-CAM causal activity model. Organism: Mus musculus.

Annotated activities:
- mt-Rnr1 acts causally upstream of or within ribosomal small subunit assembly [author statement supported by traceable reference: PMID 7332926]
- mt-Rnr1 acts causally upstream of or within translation [author statement supported by traceable reference: PMID 7332926]
- mt-Rnr1 has structural constituent of ribosome [author statement supported by traceable reference: PMID 7332926]
Other statements:
- mt-Rnr1 (part of mitochondrial small ribosomal subunit) [author statement supported by traceable reference: PMID 7332926]